Kinetic measurements of one enzymatic reaction
Homo sapiens: thiopurine S-methyltransferase (EC 2.1.1.67), TPMT (P51580). Source: Structural basis of substrate recognition in thiopurine s-methyltransferase (PMID 18484748).
  - forward direction; recombinant; 37 °C; Km(S-Adenosyl-L-methionine) 1.85e-05 ± 1.7e-06 M, Vmax 1.59e-06 ± 1.6e-07 mol s^-1 g^-1, concentration(S-Adenosyl-L-methionine) 9e-08 to 4.84e-05 M, concentration(Mercaptopurine) 0.0075 M
  - forward direction
  - forward direction; recombinant; 37 °C; concentration(S-Adenosyl-L-methionine) 2.42e-05 M, Vmax 1.23e-06 ± 3e-08 mol s^-1 g^-1, Km(Mercaptopurine) 0.00068 ± 0.00017 M, concentration(Mercaptopurine) 3e-05 to 0.0075 M
Mus musculus: thiopurine S-methyltransferase (EC 2.1.1.67), Tpmt (O55060). Source: Structural basis of substrate recognition in thiopurine s-methyltransferase (PMID 18484748).
  - forward direction; recombinant; 37 °C; concentration(S-Adenosyl-L-methionine) 9e-08 to 4.84e-05 M, Vmax 9.6e-07 ± 5e-08 mol s^-1 g^-1, Km(S-Adenosyl-L-methionine) 5.6e-06 ± 5e-07 M, concentration(Mercaptopurine) 0.0075 M
  - forward direction; recombinant; 37 °C; Vmax 6.04e-07 ± 1.6e-08 mol s^-1 g^-1, Km(Mercaptopurine) 0.00035 ± 1.4e-05 M, concentration(Mercaptopurine) 3e-05 to 0.0075 M, concentration(S-Adenosyl-L-methionine) 2.42e-05 M

Reaction: S-Adenosyl-L-methionine + Mercaptopurine <-> S-Adenosyl-L-homocysteine + Thiopurine S-methylether (SABIO-RK)